Ortholog: SARS coronavirus non-structural protein 7
KEGG ortholog K25017
Symbol: nsp7

[Pathways]
Viral genome structure (map03230)
Viral replication (map03240)
Virion - Coronavirus (map03262)
Coronavirus disease - COVID-19 (map05171)

[Functional classification]
KEGG Orthology (KO) > Brite Hierarchies > Viral protein families > Viral proteins
Viral proteins > +ssRNA viruses > Coronavirus

[References]
Yoshimoto FK. The Proteins of Severe Acute Respiratory Syndrome Coronavirus-2 (SARS CoV-2 or n-COV19), the Cause of COVID-19. Protein J 39:198-216 (2020) doi:10.1007/s10930-020-09901-4
